Ochrolifuanine A
KEGG compound C09229
Also called: 16-[(1R)-2,3,4,9-Tetrahydro-1H-pyrido[3,4-b]indol-1-yl]-17-norcorynan

## Properties
  Formula: C29H34N4
  Exact mass: 438.2783
  Mol weight: 438.61

## Cross-references
  CAS: 35527-46-9
  PubChem: 11420
  KNApSAcK: C00001754
  NIKKAJI: J69.982I
